ACSL1, acyl-CoA synthetase long-chain family member 1 (Macaca mulatta)

Lipid-related gene in the LIPID MAPS Proteome Database (LMP013718). Gene ID 694871.

Alternate names: acyl-CoA synthetase long-chain family member 1;
Map Location: chromosome:5